One subsystem of OptFlux repository model iSR432, a genome-scale metabolic model of an organism that the file does not name: 22 reactions.

- Ammonium [extraorganism] <-> Ammonium [cytosol]. ammoniareversibletransport, no gene assigned.
- cellobiose [extraorganism] + ATP C10H12N5O13P3 [cytosol] + H2O [cytosol] -> cellobiose [cytosol] + ADP C10H12N5O10P2 [cytosol] + Phosphate [cytosol] + H+ [cytosol]. cellobiosetransport, no gene assigned.
- arab-L [extraorganism] + ATP C10H12N5O13P3 [cytosol] + H2O [cytosol] -> ADP C10H12N5O10P2 [cytosol] + arab-L [cytosol] + H+ [cytosol] + Phosphate [cytosol]. L-arabinosetransportviaABCsystem (EC 3.6.3.17), no gene assigned.
- ATP C10H12N5O13P3 [cytosol] + D-Galactose [extraorganism] + H2O [cytosol] -> ADP C10H12N5O10P2 [cytosol] + D-Galactose [cytosol] + H+ [cytosol] + Phosphate [cytosol]. D-galactosetransportviaABCsystem (EC 3.6.3.17), no gene assigned.
- Glycolaldehyde [extraorganism] <-> Glycolaldehyde [cytosol]. Glycoaldehydyereversibletransport, no gene assigned.
- CO2 [extraorganism] <-> CO2 [cytosol]. CO2transporterviadiffusion, no gene assigned.
- H+ [extraorganism] + ile-L [extraorganism] <-> H+ [cytosol] + ile-L [cytosol]. L-isoleucinereversibletransportviaprotonsymport, no gene assigned.
- ATP C10H12N5O13P3 [cytosol] + H2O [cytosol] + Potassium [extraorganism] -> ADP C10H12N5O10P2 [cytosol] + H+ [cytosol] + Potassium [cytosol] + Phosphate [cytosol]. PotassiumABCtransporter (EC 3.6.3.10, 3.6.3.12), no gene assigned.
- glc-D [extraorganism] + ATP C10H12N5O13P3 [cytosol] + H2O [cytosol] -> glc-D [cytosol] + ADP C10H12N5O10P2 [cytosol] + Phosphate [cytosol] + H+ [cytosol]. glucose transport (uniport), no gene assigned.
- H+ [extraorganism] + Uracil [extraorganism] -> H+ [cytosol] + Uracil [cytosol]. uraciltransportinviaprotonsymport, no gene assigned.
- H+ [extraorganism] + NMN C11H14N2O8P [extraorganism] -> H+ [cytosol] + NMN C11H14N2O8P [cytosol]. nmntp, no gene assigned.
- Ethanol [extraorganism] + H+ [extraorganism] <-> Ethanol [cytosol] + H+ [cytosol]. ethanolreversibletransportviaprotonsymport, no gene assigned.
- ATP C10H12N5O13P3 [cytosol] + H2O [cytosol] + xyl-D [extraorganism] -> ADP C10H12N5O10P2 [cytosol] + H+ [cytosol] + Phosphate [cytosol] + xyl-D [cytosol]. D-xylosetransportviaABCsystem (EC 3.6.3.17), no gene assigned.
- H+ [extraorganism] + leu-L [extraorganism] <-> H+ [cytosol] + leu-L [cytosol]. L-leucinereversibletransportviaprotonsymport, no gene assigned.
- Citrate [extraorganism] + H+ [extraorganism] <-> Citrate [cytosol] + H+ [cytosol]. citratereversibletransportviasymport, no gene assigned.
- ATP C10H12N5O13P3 [cytosol] + H2O [cytosol] + Sulfate [extraorganism] -> ADP C10H12N5O10P2 [cytosol] + H+ [cytosol] + Phosphate [cytosol] + Sulfate [cytosol]. sulfatetransportviaABCsystem (EC 3.6.3.30), no gene assigned.
- H+ [extraorganism] + val-L [extraorganism] <-> H+ [cytosol] + val-L [cytosol]. L-valinereversibletransportviaprotonsymport, no gene assigned.
- Acetate [extraorganism] + H+ [extraorganism] <-> Acetate [cytosol] + H+ [cytosol]. acetatereversibletransportviaprotonsymport, no gene assigned.
- H+ [extraorganism] + Succinate [extraorganism] <-> H+ [cytosol] + Succinate [cytosol]. succinatetransportviaprotonsymport, no gene assigned.
- ATP C10H12N5O13P3 [cytosol] + H2O [cytosol] + rib-D [extraorganism] -> ADP C10H12N5O10P2 [cytosol] + H+ [cytosol] + Phosphate [cytosol] + rib-D [cytosol]. D-ribosetransportviaABCsystem (EC 3.6.3.17), no gene assigned.
- H+ [extraorganism] + Phosphate [extraorganism] <-> H+ [cytosol] + Phosphate [cytosol]. phosphatereversibletransportviasymport, no gene assigned.
- H+ [extraorganism] + (R)-Pantothenate [extraorganism] <-> H+ [cytosol] + (R)-Pantothenate [cytosol]. Pantothenatereversibletransportviaprotonsymport, no gene assigned.

Subsystem: Transport, Extracellular